Tpst1 (MGI:MGI:1298231)
GO-CAM causal activity model. Organism: Mus musculus.

Annotated activities:
- Tpst1 acts causally upstream of or within peptidyl-tyrosine sulfation (occurs in sperm) [mutant phenotype: PMID 17046811]
- Tpst1 acts causally upstream of or within peptidyl-tyrosine sulfation (occurs in epididymis) [mutant phenotype: PMID 17046811]
- Tpst1 has protein-tyrosine sulfotransferase activity; occurs in sperm [mutant phenotype: PMID 17046811]
- Tpst1 has protein-tyrosine sulfotransferase activity; occurs in epididymis [mutant phenotype: PMID 17046811]